De novo DAG/TAG synthesis (Kennedy pathway)
The Significance of Different Diacylgycerol Synthesis Pathways on Plant Oil Composition and Bioengineering. Philip D. Bates, et al. Front Plant Sci. 2012;3:147. PMC3387579, F1

De novo DAG/TAG synthesis (Kennedy pathway). Blue arrows indicate reactions involved in de novo DAG(1) synthesis. Substrate abbreviations: DAG, diacylglycerol; G3P, glycerol-3-phosphate; LPA, lyso-phosphatidic acid; PA, phosphatidic acid; PC, phosphatidylcholine; TAG, triacylglycerol. Enzymatic reactions are underlined: A, FA elongation; DGAT, acyl-CoA:DAG acyltransferase; FAS, fatty acid synthesis; GPAT, acyl-CoA:G3P acyltransferase; LPAT, acyl-CoA:LPA acyltransferase; PAP, PA phosphatase.

Candidate Homo sapiens genes, from OCR of the figure and alias matching: DAG1, LPA, FAS
